chromosome partitioning protein
KEGG ortholog K03496
Symbol: parA, soj

Functional classification:
Chromosome > Prokaryotic Type > Chromosome partitioning proteins > Other chromosome partitioning proteins
Cytoskeleton proteins > Prokaryotic cytoskeleton proteins > MinD / ParA class of bacterial cytoskeletal proteins

Genes in model organisms:
Bacillus subtilis subsp. subtilis 168: parA
Mycobacterium tuberculosis H37Rv: Rv1708, Rv3213c, parA
Pseudomonas aeruginosa PAO1: PA1462, PA5028, soj
Synechocystis sp. PCC 6803: sll5066, sll6036, sll6093, slr0110, slr0929, slr1597, slr5105

Cross-references:
COG:
